Organism: Latilactobacillus sakei subsp. sakei (strain 23K) (Lactobacillus sakei subsp. sakei)

Member: tRNA (guanine-N(7)-)-methyltransferase, gene trmB (LCA_0632), UniProt Q38XZ3, EC 2.1.1.33
  guanosine(46) in tRNA + S-adenosyl-L-methionine = N(7)-methylguanosine(46) in tRNA + S-adenosyl-L-homocysteine [RHEA:42708]
  Evidence for the pathway: by sequence model

Pathway: N(7)-methylguanine-tRNA biosynthesis (trna modification) in Latilactobacillus sakei subsp. sakei (strain 23K) (Lactobacillus sakei subsp. sakei).
